Glycan: GM3, thioglycoside analog
KEGG glycan G06578
Also called: (Gal)1 (Glc1SH)1 (Neu5Ac)1 (Cer)1

Properties
  Mass: 631.6 (Cer)
  Composition: (Gal)1 (Glc1SH)1 (Neu5Ac)1 (Cer)1

Cross-references
  CCSD
  :
  37877
